helvolic acid biosynthesis cytochrome P450 monooxygenase
KEGG ortholog K22728
Symbol: CYP5081D1, HELB3
